Transcription elongation factor A protein-like 7 (gene TCEAL7, UniProt Q9BRU2, HMDBP12794); also called TCEA-like protein 7, Transcription elongation factor S-II protein-like 7

Organism: Homo sapiens
Specific function: Plays a role in the negative regulation of NF-kappa-B signaling at the basal level by modulating transcriptional activity of NF-kappa-B on its target gene promoters. Associates with cyclin D1 promoter containing Myc E-box sequence and transcriptionally represses cyclin D1 expression. Regulates telomerase reverse transcriptase expression and telomerase activity in both ALT (alternative lengthening of telomeres)and telomerase-positive cell lines.
Domains: BEX (PF04538)

Associated metabolites
Cyclin D1

Gene Ontology
Biological process: negative regulation of NF-kappaB transcription factor activity; negative regulation of transcription, DNA-dependent
Cellular component: nucleus; nucleoplasm
Molecular function: WW domain binding

References
PMID 14702039, PMID 15489334, PMID 15772651, PMID 18806825, PMID 20454512, PMID 19966855